Tegafur, gimeracil and oteracil potassium
KEGG drug D06399
Also called: Ts-1 (TN); Teysuno (TN)

Properties
* Component: Tegafur, Gimeracil, Potassium 2,6-dihydroxytriazinecarboxylate

Efficacy
* Antineoplastic, Antimetabolite

Interactions
* Drug interaction

Classification
* Anatomical Therapeutic Chemical (ATC) classification > L ANTINEOPLASTIC AND IMMUNOMODULATING AGENTS > L01 ANTINEOPLASTIC AGENTS > L01B ANTIMETABOLITES > L01BC Pyrimidine analogues > L01BC53 Tegafur, combinations
* Therapeutic category of drugs in Japan > 4  Agents affecting cellular function > 42  Antineoplastics > 422  Antimetabolites > 4229  Others
* New drug approvals in Europe [br08329.html] > European public assessment reports (EPAR) authorised medicine

Comment
* Therapeutic category: 4229
* ATC code: L01BC53
* Product: D06399<JP>

Cross-references
* PubChem: 47208056
